pathway: Butanoate metabolism

ModelSEED model template for fungi. Each reaction is followed by the functional roles that bring it into a model.

NAD + D-Malate => NADH + CO2 + Pyruvate (rxn00160; conditional)
  requires: (Tartrate decarboxylase (EC 4.1.1.73) AND D-malic enzyme (EC 1.1.1.83)) OR D-malate dehydrogenase (decarboxylating) (EC 1.1.1.83)
NADH + H+ + Butyryl-CoA => NAD + CoA + Butanal (rxn00869; conditional)
  requires: Acetaldehyde dehydrogenase (acetylating) (EC 1.2.1.10) OR Acetaldehyde dehydrogenase (EC 1.2.1.10) OR (NADH-dependent butanol dehydrogenase B (EC 1.1.1.-) AND NADH-dependent butanol dehydrogenase A (EC 1.1.1.-)) OR butanal dehydrogenase (EC 1.2.1.57)
Phosphate + Butyryl-CoA => CoA + Butanoylphosphate (rxn00871; conditional)
  requires: phosphotransbutyrylase (EC 2.3.1.19)
ADP + Butanoylphosphate => ATP + Butyrate (rxn01236; conditional)
  requires: Butyrate kinase (EC 2.7.2.7)
NADP + CoA + Butanal <=> NADPH + H+ + Butyryl-CoA (rxn00870; conditional)
  requires: butanal dehydrogenase (EC 1.2.1.57)
Acetate + Butyryl-CoA => Acetyl-CoA + Butyrate (rxn00875; conditional)
  requires: Acetyl-CoA:acetoacetyl-CoA transferase, alpha subunit (EC 2.8.3.8) AND Acetyl-CoA:acetoacetyl-CoA transferase, beta subunit (EC 2.8.3.8)
ATP + CoA + Butyrate <=> PPi + AMP + Butyryl-CoA (rxn00873; conditional)
NAD + 4-Hydroxybutanoate <=> NADH + H+ + 4-Oxobutanoate (rxn01201; conditional)
  requires: NAD-dependent 4-hydroxybutyrate dehydrogenase (EC 1.1.1.61) OR 4-hydroxybutyrate dehydrogenase (EC 1.1.1.61)
NAD + (S,S)-2,3-Butanediol <=> NADH + H+ + ACTN (rxn01686; conditional)
  requires: (S,S)-butanediol dehydrogenase (EC 1.1.1.76)
NAD + ACTN <=> NADH + H+ + DTYL (rxn01685; conditional)
  requires: Acetoin (diacetyl) reductase (EC 1.1.1.5) OR diacetyl reductase [(S)-acetoin forming] (EC 1.1.1.304)
D-Malate <=> H2O + Maleate (rxn01745; conditional)
Maleate <=> Fumarate (rxn00803; conditional)
NAD + BDOH <=> NADH + H+ + ACTN (rxn02112; conditional)
  requires: 2,3-butanediol dehydrogenase, R-alcohol forming, (R)- and (S)-acetoin-specific (EC 1.1.1.4) OR 2,3-butanediol dehydrogenase, S-alcohol forming, (R)-acetoin-specific (EC 1.1.1.4) OR (R,R)-butanediol dehydrogenase (EC 1.1.1.4)
ACTN <=> (S)-Acetoin (rxn02115; conditional)
(S)-3-Hydroxybutyryl-CoA <=> (R)-3-Hydroxybutanoyl-CoA (rxn02345; conditional)
  requires: 3-hydroxybutyryl-CoA epimerase (EC 5.1.2.3)
NADH + H+ + Butanal => NAD + n-Butanol (rxn02527; conditional)
  requires: NADH-dependent butanol dehydrogenase B (EC 1.1.1.-) AND NADH-dependent butanol dehydrogenase A (EC 1.1.1.-)
NADPH + H+ + Butanal <=> NADP + n-Butanol (rxn02528; gapfilling)
H2O + Glutaconyl-1-CoA <=> 2-Hydroxyglutaryl-CoA (rxn02768; conditional)
Acetyl-CoA + 2-Hydroxyglutarate <=> Acetate + 2-Hydroxyglutaryl-CoA (rxn02810; conditional)
Acetyl-CoA + 4-Hydroxybutanoate <=> Acetate + 4-Hydroxybutyryl-CoA (rxn03641; conditional)
  requires: 4-hydroxybutyrate:acetyl-CoA CoA transferase (EC 2.3.1.-)
4-Hydroxybutyryl-CoA <=> H2O + 3-Butenoyl-CoA (rxn03642; conditional)
  requires: 4-hydroxybutanoyl-CoA dehydratase (EC 4.2.1.-)
3-Butenoyl-CoA <=> Crotonyl-CoA (rxn02171; conditional)
  requires: Vinylacetyl-CoA Delta-isomerase (EC 5.3.3.3)
Crotonyl-CoA + FADH2 => FAD + Butyryl-CoA (rxn00872; conditional)
  requires: Isovaleryl-CoA dehydrogenase (EC 1.3.99.10)
FAD + 2-Hydroxyglutarate <=> 2-Oxoglutarate + FADH2 (rxn02519; conditional)
  requires: 2-hydroxyglutarate dehydrogenase (EC 1.1.99.2)
H2O + NAD + 3-Butyn-1-al <=> NADH + 2 H+ + 3-Butynoate (rxn03468; gapfilling)
H2O + Poly-beta-hydroxybutyrate <=> H+ + (R)-3-((R)-3-Hydroxybutanoyloxy)butanoate + ((R)-3-Hydroxybutanoyl)(n-2) (rxn06858; conditional)
H2O + (R)-3-((R)-3-Hydroxybutanoyloxy)butanoate <=> H+ + 2 (R)-3-Hydroxybutanoate (rxn00038; conditional)
  requires: D(-)-3-hydroxybutyrate oligomer hydrolase (EC 3.1.1.22)
NAD + (R)-3-Hydroxybutanoate <=> NADH + H+ + Acetoacetate (rxn00992; conditional)
  requires: D-beta-hydroxybutyrate dehydrogenase (EC 1.1.1.30) OR 3-hydroxybutyrate dehydrogenase (EC 1.1.1.30)
ATP + CoA + Acetoacetate => PPi + AMP + Acetoacetyl-CoA (rxn00988; conditional)
  requires: Acetoacetyl-CoA synthetase (EC 6.2.1.16) OR (Long-chain-fatty-acid--CoA ligase (EC 6.2.1.3) AND Acetoacetyl-CoA synthetase [leucine] (EC 6.2.1.16))
H2O + Acetoacetyl-CoA <=> CoA + H+ + Acetoacetate (rxn00989; conditional)
Acetoacetate <=> H2O + 3-Butynoate (rxn00996; conditional)
H2O + Pyrroloquinoline-quinone + 3-Butyn-1-al <=> H+ + PQQH2 + 3-Butynoate (rxn03469; gapfilling)
PQQH2 + 3-Butyn-1-al <=> Pyrroloquinoline-quinone + 3-Butyn-1-ol (rxn03470; gapfilling)